Pathway figure: Summary of the study results with pathway
Paper: Ursolic acid suppresses TGF-β1-induced quiescent HSC activation and transformation by inhibiting NADPH oxidase expression and Hedgehog signaling. Shan-Shan Yu, et al. Exp Ther Med. 2017 Oct;14(4):3577-3582. PMC5639307, F7
Possible Homo sapiens genes, matched automatically to the figure's text: SHH, RAC1, SMO, GLI2, SUFU, GLI1
Possible Mus musculus genes, matched automatically to the figure's text: Shh, Rac1, Smad7, Smo, Smad4, Gli2, Sufu, Gli1
